Pathway: CTP biosynthesis via de novo pathway
Organism: Acidithiobacillus ferrooxidans (strain ATCC 53993 / BNL-5-31) (Leptospirillum ferrooxidans (ATCC 53993))

Class: Pyrimidine metabolism

Sub-pathway: CTP from UDP
Step 2 of 2: CTP synthase, gene pyrG (Lferr_0973), UniProt B5EPM5, EC 6.3.4.2
  UTP + L-glutamine + ATP + H2O = CTP + L-glutamate + ADP + phosphate + 2 H(+) [RHEA:26426]
  L-glutamine + H2O = L-glutamate + NH4(+) [RHEA:15889]
  UTP + NH4(+) + ATP = CTP + ADP + phosphate + 2 H(+) [RHEA:16597]
  Regulation: Allosterically activated by GTP, when glutamine is the substrate; GTP has no effect on the reaction when ammonia is the substrate. The allosteric effector GTP functions by stabilizing the protein conformation that binds the tetrahedral intermediate(s) formed during glutamine hydrolysis. Inhibited by the product CTP, via allosteric rather than competitive inhibition.
  Function: Catalyzes the ATP-dependent amination of UTP to CTP with either L-glutamine or ammonia as the source of nitrogen. Regulates intracellular CTP levels through interactions with the four ribonucleotide triphosphates.
  Evidence for the pathway: by sequence model
